Dibutyl Phthalate (part 3 of 7)
Rattus norvegicus, Comparative Toxicogenomics Database, MeSH D003993

- [bisphenol A co-treated with Diethylhexyl Phthalate co-treated with Dibutyl Phthalate] affects the methylation of CSTF3 promoter (PMID 23359474)
- Chloroquine inhibits the reaction [Dibutyl Phthalate results in increased expression of CTNNB1 mRNA] (PMID 30053495)
- Sirolimus promotes the reaction [Dibutyl Phthalate results in increased expression of CTNNB1 mRNA] (PMID 30053495)
- [Dexamethasone co-treated with Dibutyl Phthalate] results in decreased expression of CYP11A1 mRNA (PMID 22615892)
- [Dibutyl Phthalate co-treated with Diethylhexyl Phthalate] results in decreased expression of CYP11A1 (PMID 17400582)
- Dibutyl Phthalate inhibits the reaction [NR5A1 binds to CYP11A1 promoter] (PMID 17884934)
- Dibutyl Phthalate inhibits the reaction [NR5A1 protein binds to CYP11A1 promoter] (PMID 23358192)
- [diisobutyl phthalate co-treated with Dibutyl Phthalate co-treated with butylbenzyl phthalate co-treated with Diethylhexyl Phthalate co-treated with diisononyl phthalate] results in decreased expression of CYP11A1 mRNA (PMID 37788136)
- taxifolin inhibits the reaction [Dibutyl Phthalate results in decreased expression of CYP11A1 mRNA] (PMID 32525071)
- taxifolin inhibits the reaction [Dibutyl Phthalate results in decreased expression of CYP11A1 protein] (PMID 32525071)
- [Dexamethasone co-treated with Dibutyl Phthalate] results in decreased expression of CYP17A1 mRNA (PMID 22615892)
- Dibutyl Phthalate inhibits the reaction [NR5A1 binds to CYP17A1 promoter] (PMID 17884934)
- Dibutyl Phthalate inhibits the reaction [NR5A1 protein binds to CYP17A1 promoter] (PMID 23358192)
- [diisobutyl phthalate co-treated with Dibutyl Phthalate co-treated with butylbenzyl phthalate co-treated with Diethylhexyl Phthalate co-treated with diisononyl phthalate] results in decreased expression of CYP17A1 mRNA (PMID 37788136)
- [Dibutyl Phthalate co-treated with Diethylhexyl Phthalate co-treated with vinclozolin co-treated with prochloraz co-treated with procymidone co-treated with Linuron co-treated with epoxiconazole co-treated with Dichlorodiphenyl Dichloroethylene] results in decreased expression of CYP19A1 mRNA (PMID 25607892)
- [bisphenol A co-treated with Diethylhexyl Phthalate co-treated with Dibutyl Phthalate] affects the methylation of CYP26A1 promoter (PMID 23359474)
- [diisobutyl phthalate co-treated with Dibutyl Phthalate co-treated with butylbenzyl phthalate co-treated with Diethylhexyl Phthalate co-treated with diisononyl phthalate] results in increased expression of CYP26B1 mRNA (PMID 37788136)
- [Dibutyl Phthalate co-treated with Diethylhexyl Phthalate co-treated with vinclozolin co-treated with prochloraz co-treated with procymidone co-treated with Linuron co-treated with epoxiconazole co-treated with Dichlorodiphenyl Dichloroethylene] results in decreased expression of DCC mRNA (PMID 25607892)
- [diethyl phthalate co-treated with Diethylhexyl Phthalate co-treated with Dibutyl Phthalate co-treated with diisononyl phthalate co-treated with diisobutyl phthalate co-treated with butylbenzyl phthalate] results in decreased expression of DCLK3 mRNA (PMID 31199487)
- [diethyl phthalate co-treated with Diethylhexyl Phthalate co-treated with Dibutyl Phthalate co-treated with diisononyl phthalate co-treated with diisobutyl phthalate co-treated with butylbenzyl phthalate] results in decreased expression of DDC mRNA (PMID 31199487)
- 4-phenylbutyric acid inhibits the reaction [Dibutyl Phthalate results in increased expression of DDIT3 protein] (PMID 26804720)
- [bisphenol A co-treated with Diethylhexyl Phthalate co-treated with Dibutyl Phthalate] affects the methylation of DHRS3 promoter (PMID 23359474)
- [bisphenol A co-treated with Diethylhexyl Phthalate co-treated with Dibutyl Phthalate] affects the methylation of DKK2 promoter (PMID 23359474)
- [Dibutyl Phthalate co-treated with Diethylhexyl Phthalate co-treated with vinclozolin co-treated with prochloraz co-treated with procymidone co-treated with Linuron co-treated with epoxiconazole co-treated with Dichlorodiphenyl Dichloroethylene] results in decreased expression of DLG1 mRNA (PMID 25607892)
- [Dibutyl Phthalate co-treated with Diethylhexyl Phthalate co-treated with vinclozolin co-treated with prochloraz co-treated with procymidone co-treated with Linuron co-treated with epoxiconazole co-treated with Dichlorodiphenyl Dichloroethylene] affects the expression of DLG4 mRNA (PMID 25607892)
- [Dibutyl Phthalate co-treated with Diethylhexyl Phthalate co-treated with vinclozolin co-treated with prochloraz co-treated with procymidone co-treated with Linuron co-treated with epoxiconazole co-treated with Dichlorodiphenyl Dichloroethylene] results in increased expression of DLG4 mRNA (PMID 25607892)
- [Dibutyl Phthalate co-treated with Diethylhexyl Phthalate co-treated with vinclozolin co-treated with prochloraz co-treated with procymidone co-treated with Linuron co-treated with epoxiconazole co-treated with Dichlorodiphenyl Dichloroethylene] results in increased expression of DLGAP3 mRNA (PMID 25607892)
- [Dibutyl Phthalate co-treated with Diethylhexyl Phthalate co-treated with vinclozolin co-treated with prochloraz co-treated with procymidone co-treated with Linuron co-treated with epoxiconazole co-treated with Dichlorodiphenyl Dichloroethylene] results in increased expression of DLGAP4 mRNA (PMID 25607892)
- [bisphenol A co-treated with Diethylhexyl Phthalate co-treated with Dibutyl Phthalate] affects the methylation of DMPK promoter (PMID 23359474)
- [bisphenol A co-treated with Diethylhexyl Phthalate co-treated with Dibutyl Phthalate] affects the methylation of DNMT3A promoter (PMID 23359474)
- [Dibutyl Phthalate co-treated with Diethylhexyl Phthalate co-treated with vinclozolin co-treated with prochloraz co-treated with procymidone co-treated with Linuron co-treated with epoxiconazole co-treated with Dichlorodiphenyl Dichloroethylene] results in increased expression of DOC2A mRNA (PMID 25607892)
- [diethyl phthalate co-treated with Diethylhexyl Phthalate co-treated with Dibutyl Phthalate co-treated with diisononyl phthalate co-treated with diisobutyl phthalate co-treated with butylbenzyl phthalate] results in decreased expression of DOCK3 mRNA (PMID 31199487)
- [bisphenol A co-treated with Diethylhexyl Phthalate co-treated with Dibutyl Phthalate] affects the methylation of DOCK6 promoter (PMID 23359474)
- [diethyl phthalate co-treated with Diethylhexyl Phthalate co-treated with Dibutyl Phthalate co-treated with diisononyl phthalate co-treated with diisobutyl phthalate co-treated with butylbenzyl phthalate] results in decreased expression of DPF1 mRNA (PMID 31199487)
- [Dibutyl Phthalate co-treated with Diethylhexyl Phthalate co-treated with vinclozolin co-treated with prochloraz co-treated with procymidone co-treated with Linuron co-treated with epoxiconazole co-treated with Dichlorodiphenyl Dichloroethylene] results in decreased expression of DPP10 mRNA (PMID 25607892)
- [Dibutyl Phthalate co-treated with Diethylhexyl Phthalate co-treated with vinclozolin co-treated with prochloraz co-treated with procymidone co-treated with Linuron co-treated with epoxiconazole co-treated with Dichlorodiphenyl Dichloroethylene] results in increased expression of DPP6 mRNA (PMID 25607892)
- [Dibutyl Phthalate co-treated with Diethylhexyl Phthalate co-treated with vinclozolin co-treated with prochloraz co-treated with procymidone co-treated with Linuron co-treated with epoxiconazole co-treated with Dichlorodiphenyl Dichloroethylene] results in decreased expression of DPYD mRNA (PMID 25607892)
- [bisphenol A co-treated with Diethylhexyl Phthalate co-treated with Dibutyl Phthalate] affects the methylation of DPYSL2 promoter (PMID 23359474)
- [bisphenol A co-treated with Diethylhexyl Phthalate co-treated with Dibutyl Phthalate] affects the methylation of DUSP15 promoter (PMID 23359474)
- [diethyl phthalate co-treated with Diethylhexyl Phthalate co-treated with Dibutyl Phthalate co-treated with diisononyl phthalate co-treated with diisobutyl phthalate co-treated with butylbenzyl phthalate] results in decreased expression of DYNC1I1 mRNA (PMID 31199487)
- [diethyl phthalate co-treated with Diethylhexyl Phthalate co-treated with Dibutyl Phthalate co-treated with diisononyl phthalate co-treated with diisobutyl phthalate co-treated with butylbenzyl phthalate] results in decreased expression of ECE2 mRNA (PMID 31199487)
- [bisphenol A co-treated with Diethylhexyl Phthalate co-treated with Dibutyl Phthalate] affects the methylation of ECHDC2 promoter (PMID 23359474)
- [diethyl phthalate co-treated with Diethylhexyl Phthalate co-treated with Dibutyl Phthalate co-treated with diisononyl phthalate co-treated with diisobutyl phthalate co-treated with butylbenzyl phthalate] results in decreased expression of EDN1 mRNA (PMID 31199487)
- [bisphenol A co-treated with Diethylhexyl Phthalate co-treated with Dibutyl Phthalate] affects the methylation of EEF2 promoter (PMID 23359474)
- [Dibutyl Phthalate co-treated with Diethylhexyl Phthalate co-treated with vinclozolin co-treated with prochloraz co-treated with procymidone co-treated with Linuron co-treated with epoxiconazole co-treated with Dichlorodiphenyl Dichloroethylene] results in decreased expression of EGF mRNA (PMID 25607892)
- [bisphenol A co-treated with Diethylhexyl Phthalate co-treated with Dibutyl Phthalate] affects the methylation of EGFLAM promoter (PMID 23359474)
- [Dibutyl Phthalate co-treated with Diethylhexyl Phthalate co-treated with vinclozolin co-treated with prochloraz co-treated with procymidone co-treated with Linuron co-treated with epoxiconazole co-treated with Dichlorodiphenyl Dichloroethylene] results in decreased expression of EGFR mRNA (PMID 25607892)
- [bisphenol A co-treated with Diethylhexyl Phthalate co-treated with Dibutyl Phthalate] affects the methylation of EIF4G1 promoter (PMID 23359474)
- [diethyl phthalate co-treated with Diethylhexyl Phthalate co-treated with Dibutyl Phthalate co-treated with diisononyl phthalate co-treated with diisobutyl phthalate co-treated with butylbenzyl phthalate] results in decreased expression of ELMOD1 mRNA (PMID 31199487)
- [bisphenol A co-treated with Diethylhexyl Phthalate co-treated with Dibutyl Phthalate] affects the methylation of ELOC promoter (PMID 23359474)
- [diethyl phthalate co-treated with Diethylhexyl Phthalate co-treated with Dibutyl Phthalate co-treated with diisononyl phthalate co-treated with diisobutyl phthalate co-treated with butylbenzyl phthalate] results in decreased expression of EMX2 mRNA (PMID 31199487)
- [bisphenol A co-treated with Diethylhexyl Phthalate co-treated with Dibutyl Phthalate] affects the methylation of ENOPH1 promoter (PMID 23359474)
- [diethyl phthalate co-treated with Diethylhexyl Phthalate co-treated with Dibutyl Phthalate co-treated with diisononyl phthalate co-treated with diisobutyl phthalate co-treated with butylbenzyl phthalate] results in decreased expression of EPDR1 mRNA (PMID 31199487)
- [bisphenol A co-treated with Diethylhexyl Phthalate co-treated with Dibutyl Phthalate] affects the methylation of EPS8L3 promoter (PMID 23359474)
- [Dibutyl Phthalate co-treated with Diethylhexyl Phthalate co-treated with vinclozolin co-treated with prochloraz co-treated with procymidone co-treated with Linuron co-treated with epoxiconazole co-treated with Dichlorodiphenyl Dichloroethylene] results in increased expression of ERBB2 mRNA (PMID 25607892)
- [Dibutyl Phthalate co-treated with Diethylhexyl Phthalate co-treated with vinclozolin co-treated with prochloraz co-treated with procymidone co-treated with Linuron co-treated with epoxiconazole co-treated with Dichlorodiphenyl Dichloroethylene] results in decreased expression of ERBB3 mRNA (PMID 25607892)
- [Dibutyl Phthalate co-treated with Diethylhexyl Phthalate co-treated with vinclozolin co-treated with prochloraz co-treated with procymidone co-treated with Linuron co-treated with epoxiconazole co-treated with Dichlorodiphenyl Dichloroethylene] results in decreased expression of ERBB4 mRNA (PMID 25607892)
- [Dibutyl Phthalate co-treated with Diethylhexyl Phthalate co-treated with vinclozolin co-treated with prochloraz co-treated with procymidone co-treated with Linuron co-treated with epoxiconazole co-treated with Dichlorodiphenyl Dichloroethylene] results in increased expression of ERBB4 mRNA (PMID 25607892)
- [diethyl phthalate co-treated with Diethylhexyl Phthalate co-treated with Dibutyl Phthalate co-treated with diisononyl phthalate co-treated with diisobutyl phthalate co-treated with butylbenzyl phthalate] results in decreased expression of ESPN mRNA (PMID 31199487)
- Dibutyl Phthalate results in increased expression of and affects the localization of ESR1 protein (PMID 36308879)
- [bisphenol A co-treated with Diethylhexyl Phthalate co-treated with Dibutyl Phthalate] affects the methylation of ESRRA promoter (PMID 23359474)
- [diethyl phthalate co-treated with Diethylhexyl Phthalate co-treated with Dibutyl Phthalate co-treated with diisononyl phthalate co-treated with diisobutyl phthalate co-treated with butylbenzyl phthalate] results in decreased expression of FABP5 mRNA (PMID 31199487)
- [bisphenol A co-treated with Diethylhexyl Phthalate co-treated with Dibutyl Phthalate] affects the methylation of FAH promoter (PMID 23359474)
- [diethyl phthalate co-treated with Diethylhexyl Phthalate co-treated with Dibutyl Phthalate co-treated with diisononyl phthalate co-treated with diisobutyl phthalate co-treated with butylbenzyl phthalate] results in decreased expression of FAM163A mRNA (PMID 31199487)
- Dibutyl Phthalate promotes the reaction [Dietary Fats results in increased expression of FASN protein] (PMID 33508418)
- [diethyl phthalate co-treated with Diethylhexyl Phthalate co-treated with Dibutyl Phthalate co-treated with diisononyl phthalate co-treated with butylbenzyl phthalate] results in decreased expression of FASN mRNA (PMID 31240115)
- [bisphenol A co-treated with Diethylhexyl Phthalate co-treated with Dibutyl Phthalate] affects the methylation of FAT1 promoter (PMID 23359474)
- [bisphenol A co-treated with Diethylhexyl Phthalate co-treated with Dibutyl Phthalate] affects the methylation of FBXL8 promoter (PMID 23359474)
- [bisphenol A co-treated with Diethylhexyl Phthalate co-treated with Dibutyl Phthalate] affects the methylation of FBXO2 promoter (PMID 23359474)
- [bisphenol A co-treated with Diethylhexyl Phthalate co-treated with Dibutyl Phthalate] affects the methylation of FCGR2A promoter (PMID 23359474)
- [diethyl phthalate co-treated with Diethylhexyl Phthalate co-treated with Dibutyl Phthalate co-treated with diisononyl phthalate co-treated with diisobutyl phthalate co-treated with butylbenzyl phthalate] results in decreased expression of FEZ1 mRNA (PMID 31199487)
- [bisphenol A co-treated with Diethylhexyl Phthalate co-treated with Dibutyl Phthalate] affects the methylation of FGF15 promoter (PMID 23359474)
- [diethyl phthalate co-treated with Diethylhexyl Phthalate co-treated with Dibutyl Phthalate co-treated with diisononyl phthalate co-treated with diisobutyl phthalate co-treated with butylbenzyl phthalate] results in decreased expression of FKBP1B mRNA (PMID 31199487)
- [Dibutyl Phthalate co-treated with Diethylhexyl Phthalate co-treated with vinclozolin co-treated with prochloraz co-treated with procymidone co-treated with Linuron co-treated with epoxiconazole co-treated with Dichlorodiphenyl Dichloroethylene] results in increased expression of FMR1 mRNA (PMID 25607892)
- [Dibutyl Phthalate results in increased phosphorylation of STAT1 protein] which results in decreased expression of FOXM1 protein (PMID 32810643)
- [bisphenol A co-treated with Diethylhexyl Phthalate co-treated with Dibutyl Phthalate] affects the methylation of FOXP4 promoter (PMID 23359474)
- 4-vinyl-1-cyclohexene dioxide promotes the reaction [Dibutyl Phthalate results in increased expression of FSHB protein] (PMID 29969652)
- butylbenzyl phthalate promotes the reaction [Dibutyl Phthalate results in increased expression of FSHB protein] (PMID 29969652)
- [bisphenol A co-treated with Diethylhexyl Phthalate co-treated with Dibutyl Phthalate] affects the methylation of FUT9 promoter (PMID 23359474)
- [diethyl phthalate co-treated with Diethylhexyl Phthalate co-treated with Dibutyl Phthalate co-treated with diisononyl phthalate co-treated with diisobutyl phthalate co-treated with butylbenzyl phthalate] results in decreased expression of FXYD7 mRNA (PMID 31199487)
- [Dibutyl Phthalate co-treated with Diethylhexyl Phthalate co-treated with vinclozolin co-treated with prochloraz co-treated with procymidone co-treated with Linuron co-treated with epoxiconazole co-treated with Dichlorodiphenyl Dichloroethylene] results in increased expression of FYN mRNA (PMID 25607892)
- Dietary Fats inhibits the reaction [[diethyl phthalate co-treated with Diethylhexyl Phthalate co-treated with Dibutyl Phthalate co-treated with diisononyl phthalate co-treated with diisobutyl phthalate co-treated with butylbenzyl phthalate] results in increased expression of FZD1 mRNA] (PMID 30599393)
- [diethyl phthalate co-treated with Diethylhexyl Phthalate co-treated with Dibutyl Phthalate co-treated with diisononyl phthalate co-treated with diisobutyl phthalate co-treated with butylbenzyl phthalate] results in increased expression of FZD1 mRNA (PMID 30599393)
- [Dibutyl Phthalate co-treated with Diethylhexyl Phthalate co-treated with vinclozolin co-treated with prochloraz co-treated with procymidone co-treated with Linuron co-treated with epoxiconazole co-treated with Dichlorodiphenyl Dichloroethylene] results in decreased expression of GABRA4 mRNA (PMID 25607892)
- [Dibutyl Phthalate co-treated with Diethylhexyl Phthalate co-treated with vinclozolin co-treated with prochloraz co-treated with procymidone co-treated with Linuron co-treated with epoxiconazole co-treated with Dichlorodiphenyl Dichloroethylene] results in decreased expression of GABRB1 mRNA (PMID 25607892)
- [bisphenol A co-treated with Diethylhexyl Phthalate co-treated with Dibutyl Phthalate] affects the methylation of GADD45G promoter (PMID 23359474)
- [bisphenol A co-treated with Diethylhexyl Phthalate co-treated with Dibutyl Phthalate] affects the methylation of GATA6 promoter (PMID 23359474)
- [bisphenol A co-treated with Diethylhexyl Phthalate co-treated with Dibutyl Phthalate] affects the methylation of GDNF promoter (PMID 23359474)
- [Dibutyl Phthalate co-treated with Diethylhexyl Phthalate co-treated with vinclozolin co-treated with prochloraz co-treated with procymidone co-treated with Linuron co-treated with epoxiconazole co-treated with Dichlorodiphenyl Dichloroethylene] results in decreased expression of GDNF mRNA (PMID 25607892)
- [diethyl phthalate co-treated with Diethylhexyl Phthalate co-treated with Dibutyl Phthalate co-treated with diisononyl phthalate co-treated with diisobutyl phthalate co-treated with butylbenzyl phthalate] results in decreased expression of GFRA3 mRNA (PMID 31199487)
- [diethyl phthalate co-treated with Diethylhexyl Phthalate co-treated with Dibutyl Phthalate co-treated with diisononyl phthalate co-treated with diisobutyl phthalate co-treated with butylbenzyl phthalate] results in decreased expression of GFRA4 mRNA (PMID 31199487)
- [diethyl phthalate co-treated with Diethylhexyl Phthalate co-treated with Dibutyl Phthalate co-treated with diisononyl phthalate co-treated with diisobutyl phthalate co-treated with butylbenzyl phthalate] results in decreased expression of GGTA1 mRNA (PMID 31199487)
- [Dibutyl Phthalate co-treated with Diethylhexyl Phthalate co-treated with vinclozolin co-treated with prochloraz co-treated with procymidone co-treated with Linuron co-treated with epoxiconazole co-treated with Dichlorodiphenyl Dichloroethylene] results in decreased expression of GLS mRNA (PMID 25607892)
- [diethyl phthalate co-treated with Diethylhexyl Phthalate co-treated with Dibutyl Phthalate co-treated with diisononyl phthalate co-treated with diisobutyl phthalate co-treated with butylbenzyl phthalate] results in decreased expression of GNG2 mRNA (PMID 31199487)
- [bisphenol A co-treated with Diethylhexyl Phthalate co-treated with Dibutyl Phthalate] affects the methylation of GNG8 promoter (PMID 23359474)
- bisphenol A promotes the reaction [Dibutyl Phthalate results in increased expression of GNRHR mRNA] (PMID 23294617)
- Dibutyl Phthalate promotes the reaction [bisphenol A results in increased expression of GNRHR mRNA] (PMID 23294617)
- Dibutyl Phthalate promotes the reaction [Dietary Fats results in increased expression of GPAM protein] (PMID 33508418)
- [diethyl phthalate co-treated with Diethylhexyl Phthalate co-treated with Dibutyl Phthalate co-treated with diisononyl phthalate co-treated with butylbenzyl phthalate] results in decreased expression of GPAM mRNA (PMID 31240115)
- [bisphenol A co-treated with Diethylhexyl Phthalate co-treated with Dibutyl Phthalate] affects the methylation of GPRASP1 promoter (PMID 23359474)
- Benzo(a)pyrene promotes the reaction [Dibutyl Phthalate results in increased expression of GPT protein] (PMID 35378083)
- Dibutyl Phthalate promotes the reaction [Benzo(a)pyrene results in increased expression of GPT protein] (PMID 35378083)
- Dibutyl Phthalate promotes the reaction [Dietary Fats results in increased expression of GPT protein] (PMID 33508418)
- 2-aminoethoxydiphenyl borate inhibits the reaction [Ascorbic Acid inhibits the reaction [Dibutyl Phthalate results in decreased expression of GPX1 mRNA]] (PMID 32028152)
- Ascorbic Acid inhibits the reaction [Dibutyl Phthalate results in decreased expression of GPX1 mRNA] (PMID 28415704, 32028152)
- taxifolin inhibits the reaction [Dibutyl Phthalate results in decreased expression of GPX1 mRNA] (PMID 32525071)
- taxifolin inhibits the reaction [Dibutyl Phthalate results in decreased expression of GPX1 protein] (PMID 32525071)
- 2-aminoethoxydiphenyl borate inhibits the reaction [Ascorbic Acid inhibits the reaction [Dibutyl Phthalate results in decreased expression of GR mRNA]] (PMID 32028152)
- Ascorbic Acid inhibits the reaction [Dibutyl Phthalate results in decreased expression of GR mRNA] (PMID 32028152)
- [Dibutyl Phthalate co-treated with Diethylhexyl Phthalate co-treated with vinclozolin co-treated with prochloraz co-treated with procymidone co-treated with Linuron co-treated with epoxiconazole co-treated with Dichlorodiphenyl Dichloroethylene] results in decreased expression of GRIA2 mRNA (PMID 25607892)
- [Dibutyl Phthalate co-treated with Diethylhexyl Phthalate co-treated with vinclozolin co-treated with prochloraz co-treated with procymidone co-treated with Linuron co-treated with epoxiconazole co-treated with Dichlorodiphenyl Dichloroethylene] results in decreased expression of GRIA4 mRNA (PMID 25607892)
- [Dibutyl Phthalate co-treated with Diethylhexyl Phthalate co-treated with vinclozolin co-treated with prochloraz co-treated with procymidone co-treated with Linuron co-treated with epoxiconazole co-treated with Dichlorodiphenyl Dichloroethylene] results in increased expression of GRIK1 mRNA (PMID 25607892)
- [Dibutyl Phthalate co-treated with Diethylhexyl Phthalate co-treated with vinclozolin co-treated with prochloraz co-treated with procymidone co-treated with Linuron co-treated with epoxiconazole co-treated with Dichlorodiphenyl Dichloroethylene] results in decreased expression of GRIK2 mRNA (PMID 25607892)
- [Dibutyl Phthalate co-treated with Diethylhexyl Phthalate co-treated with vinclozolin co-treated with prochloraz co-treated with procymidone co-treated with Linuron co-treated with epoxiconazole co-treated with Dichlorodiphenyl Dichloroethylene] results in increased expression of GRIN1 mRNA (PMID 25607892)
- [Dibutyl Phthalate co-treated with Diethylhexyl Phthalate co-treated with vinclozolin co-treated with prochloraz co-treated with procymidone co-treated with Linuron co-treated with epoxiconazole co-treated with Dichlorodiphenyl Dichloroethylene] results in increased expression of GRIN2B mRNA (PMID 25607892)
- [Dibutyl Phthalate co-treated with Diethylhexyl Phthalate co-treated with vinclozolin co-treated with prochloraz co-treated with procymidone co-treated with Linuron co-treated with epoxiconazole co-treated with Dichlorodiphenyl Dichloroethylene] results in decreased expression of GRIP1 mRNA (PMID 25607892)
- [bisphenol A co-treated with Diethylhexyl Phthalate co-treated with Dibutyl Phthalate] affects the methylation of GRK6 promoter (PMID 23359474)
- [Benzo(a)pyrene co-treated with Dibutyl Phthalate] results in increased expression of GSDMD mRNA (PMID 36592837)
- [Benzo(a)pyrene co-treated with Dibutyl Phthalate] results in increased expression of GSDMD protein (PMID 36592837)
- Ascorbic Acid inhibits the reaction [Dibutyl Phthalate results in decreased expression of GSR mRNA] (PMID 28415704)
- 2-aminoethoxydiphenyl borate inhibits the reaction [Ascorbic Acid inhibits the reaction [Dibutyl Phthalate results in decreased expression of GST mRNA]] (PMID 32028152)
- Ascorbic Acid inhibits the reaction [Dibutyl Phthalate results in decreased expression of GST mRNA] (PMID 32028152)
- [diethyl phthalate co-treated with Diethylhexyl Phthalate co-treated with Dibutyl Phthalate co-treated with diisononyl phthalate co-treated with diisobutyl phthalate co-treated with butylbenzyl phthalate] results in decreased expression of GSTA3 mRNA (PMID 31199487)
- [bisphenol A co-treated with Diethylhexyl Phthalate co-treated with Dibutyl Phthalate] affects the methylation of H1F0 promoter (PMID 23359474)
- Benzo(a)pyrene promotes the reaction [Dibutyl Phthalate results in increased expression of HES1 mRNA] (PMID 35378083)
- Benzo(a)pyrene promotes the reaction [Dibutyl Phthalate results in increased expression of HES1 protein] (PMID 35378083)
- Dibutyl Phthalate promotes the reaction [Benzo(a)pyrene results in increased expression of HES1 mRNA] (PMID 35378083)
